Aromatic Acid Breakdown in Escherichia coli W
Subsystem of iEC1364_W, a genome-scale metabolic model of Escherichia coli W. It holds 11 reactions and 14 genes.
The model file names no subsystems; reactions are grouped by the subsystem or pathway that their identifiers have in BiGG, VMH, KEGG or MetaCyc, so a group may be only a fragment of its pathway.

1. Phenylacetic acid transport via outer membrane porin (PACt1)
   Phenylacetic acid [extracellular space] <=> Phenylacetic acid [periplasm]
   Genes: phoE [ECW_m0355] or ompF [ECW_m1039] or ompN [ECW_m1509] or ompC [ECW_m2416]

2. Phenylacetyl CoA thioesterase (2PHACTE)
   2 Hydroxyphenylacetyl CoA + H2O => 2-Hydroxyphenylacetate + Coenzyme A  (cytosol)
   Genes: paaD [ECW_m1530]

3. Phenylacetyl CoA oxygenase/reductase (3PHACOAOR)
   Hydrogen + O2 + Phenylacetyl-CoA => 2 3 Dihydroxy 2 3 dihydrophenylacetyl CoA  (cytosol)
   Genes: (paaG [ECW_m1522] and paaH [ECW_m1523] and paaI [ECW_m1524] and paaJ [ECW_m1525] and paaK [ECW_m1526]) or (paaG [ECW_m1522] and paaH [ECW_m1523] and paaI [ECW_m1524] and paaJ [ECW_m1525])

4. Phenylacetyl CoA thioesterase (3PHACTE), EC 3.1.2.23, 3.1.2.20
   3 Hydroxyphenylacetyl CoA + H2O => 3 Hydroxyphenylacetic acid + Coenzyme A  (cytosol)
   Genes: paaD [ECW_m1530]

5. HPA monooxygenase (3HPAOX), EC 1.14.14.9, 1.14.13.3
   3 Hydroxyphenylacetic acid + H+ + Nicotinamide adenine dinucleotide - reduced + O2 => 3-4-Dihydroxyphenylacetate + H2O + Nicotinamide adenine dinucleotide  (cytosol)
   Genes: hpaC [ECW_m4704] and hpaB [ECW_m4705]

6. Phenylacetyl CoA thioesterase (34PHACTE)
   3 4 Dihydroxyphenylacetyl CoA + H2O => 3,4-Dihydroxyphenylacetaldehyde + Coenzyme A  (cytosol)
   Genes: paaD [ECW_m1530]

7. Aldehyde dehydrogenase  3 4 dihydroxyphenylacetaldehyde  NAD (34DHALDD), EC 1.2.1.5, 1.2.1.29, 1.2.1.3
   3,4-Dihydroxyphenylacetaldehyde + H2O + Nicotinamide adenine dinucleotide => 3-4-Dihydroxyphenylacetate + 2 H+ + Nicotinamide adenine dinucleotide - reduced  (cytosol)
   Genes: feaB [ECW_m1519]

8. Phenylacetyl CoA thioesterase (35PHACTE)
   3 5 Dihydroxyphenylacetyl CoA + H2O => 3 5 Dihydroxyphenylacetic acid + Coenzyme A  (cytosol)
   Genes: paaD [ECW_m1530]

9. Phenylacetyl CoA thioesterase (PHACTE), EC 3.1.2.23, 3.1.2.-, 3.1.2.20
   H2O + Phenylacetyl-CoA => Coenzyme A + Phenylacetic acid  (cytosol)
   Genes: paaD [ECW_m1530]

10. 3 Nitrotyramine oxygen oxidoreductase deaminating  flavin containing   periplasm (3NTYROXDApp)
   3 Nitrotyramine + H2O + O2 => 4 Hydroxy 3 Nitro Phenylacetaldehyde + Hydrogen peroxide + Ammonium  (periplasm)
   Genes: tynA [ECW_m1520]

11. Aldehyde dehydrogenase  4 hydroxy 3 nitrophenylacetaldehyde  NAD (4H3NALDD)
   4 Hydroxy 3 Nitro Phenylacetaldehyde + H2O + Nicotinamide adenine dinucleotide => 4 Hydroxy 3 Nitro Phenylacetic acid + 2 H+ + Nicotinamide adenine dinucleotide - reduced  (cytosol)
   Genes: feaB [ECW_m1519]

Genes: hpaC, hpaB, phoE, ompF, ompN, ompC, paaD, paaG, paaH, paaI, paaJ, paaK, tynA, feaB